Complex: Polycomb repressive complex 1, RING2-PCGF4-CBX7-PHC1 variant
Organism: Homo sapiens
Complex Portal accession: CPX-7551
Also called: RING1B-BMI1-CBX7-PHC1 complex; cPRC1.4 complex; Canonical PRC1 complex

E3 ubiquitin-protein ligase that acts as a transcriptional repressor by mediating the monoubiquitination of Lys-119 of histone H2A, compacting chromatin, stalling RNA polymerase II and transcriptionally silencing genes. CBX7 plays a role in stem cell self-renewal.

Properties: The RNF2 and PCGF components associate through extensive contacts between partially hydrophilic surfaces of their RING fingers, forming a heterodimeric RING ubiquitin ligase. The Ub-like motif in RNF2 binds the CBX protein. Ub-like motifs of PCGF2/4 proteins bind PHC family members. PRC1 aggregates may form in a cooperativity-driven, hierarchical manner, for example through heterodimerization of RING1-RNF2. MBT domain (IPR004092) proteins are often found associated with these complexes.

Gene Ontology: chromatin (GO:0000785); heterochromatin formation (GO:0031507); PRC1 complex (GO:0035102); negative regulation of DNA-templated transcription (GO:0045892); histone ubiquitin ligase activity (H2A-K119 specific) (GO:0140862)

Components:
- CBX7 (Chromobox protein homolog 7, UniProt O95931)
- BMI1 (Polycomb complex protein BMI-1, UniProt P35226)
- PHC1 (Polyhomeotic-like protein 1, UniProt P78364)
- RNF2 (E3 ubiquitin-protein ligase RING2, UniProt Q99496)

EC: 2.3.2.27
PDB structures: 3GS2, 7ND1, 2H0D
Evidence: biological system reconstruction evidence based on inference from background scientific knowledge used in manual assertion (ECO:0005547)
References: PMID 28087428, PMID 33202645, PMID 34009336, PMID 34680880, PMID 34659360